Curated chemical-gene interactions, Comparative Toxicogenomics Database
Organism: Homo sapiens

The compound results in decreased activity of protein:
- SLC22A6, SLC22A8 (PMID 29045746)

Compound: obtusifoline-2-O-beta-D-6-di-O-acetylglucopyranoside (MeSH C560681)
